Relations of Homo sapiens RMDN3 in Comparative Toxicogenomics Database, through Pathway Commons
Gene-to-gene relations here were derived automatically, often by joining two papers through a shared chemical. They need not mean that one gene acts on the other.

RMDN3 is affected by 2,2',4,4'-Tetrabromodiphenyl ether [PMID 31675489]; 2,4,6-tribromophenol [PMID 31675489]; 2,4-dibromophenyl 2,4,6-tribromophenyl ether [PMID 31675489]; 2-methylcholine [PMID 21179406]; 3,3',5,5'-tetrabromobisphenol A [PMID 31675489]; 4,4'-sulfonyldiphenol [PMID 31945527]; CGP 52608 [PMID 28238834]; FR900359 [PMID 37730182]; all-trans-retinoic acid [PMID 23724009]; bisphenol A [PMID 31601247, 31629898, 31675489]; caffeine [PMID 35688186]; efavirenz [PMID 28940366]; fulvestrant [PMID 31601247]; ivermectin [PMID 32959892]; lead(0) [PMID 19921347]; paracetamol [PMID 25704631, 33387578]; perfluorooctanoic acid [PMID 26879310]; phenol red [PMID 31629898]; trichostatin A [PMID 28542535]; valproic acid [PMID 23179753, 25979313, 29154799].
RMDN3 is in a complex with RORA.